Regulated operon: bsrB
Organism: Bacillus subtilis 168
Source: DBTBS 4.1

Genes
Genes Synonyms Direction Genome position Function COG ID
bsrB BS203 RNA - 2095120..2095322 small cytoplasmic RNA
 

Operon evidence: Northern blotting
Reference: Ando Y, et al. (2002)
Comments: RNA gene

Promoters

Binding factor Regulation Location Absolute position Binding seq.(cis-element) Experimental evidence
SigA Promoter -43:+6 2096106..2096154 CTGACCTCTTGATTAAAAGCGCCTGATGGTGTACTATATTAAAGAAGCT Ando Y, et al. (2002): NB PE

Terminator

Terminator sequence Absolute position Position from stop codon Free energy [kcal/mol] Downstream of
CGAAAGCCATTTCCTTTTCGGAAATGGCTTTTTATTTTATCTA
     >>>>>>>>>     <<<<<<<<<
2095906..2095928
-808..-786
-16.3
bsrB
